Organism: Mus musculus
Source: MitoCarta3.0 (Rath et al. 2021, PMID:33174596)

Members (3):
- Maob (monoamine oxidase B): (outer membrane)
- Maoa (monoamine oxidase A): (outer membrane)
- Comt (catechol-O-methyltransferase): (membrane)

Mitochondrial pathway: Catechol metabolism
Parent terms: is a Amino acid metabolism
